Reaction: H+ + L-2,3-Dihydrodipicolinate + 2',3'-Cyclic NADPH <-> 2,3,4,5-Tetrahydrodipicolinate + 2',3'-Cyclic NADP (SABIO-RK)
MetaNetX Reaction: MNXR172841

Escherichia coli: 4-hydroxy-tetrahydrodipicolinate reductase (EC 1.17.1.8), dapB (P04036). Source: Expression, purification, and characterization of Escherichia coli dihydrodipicolinate reductase (PMID 7893644).
  - H+ + L-2,3-Dihydrodipicolinate + 2',3'-Cyclic NADPH => 2,3,4,5-Tetrahydrodipicolinate + 2',3'-Cyclic NADP; recombinant; pH 7.8, 25 °C; Km(2',3'-Cyclic NADPH) 5.7e-05 ± 1.7e-05 M